Pathway figure: Schematic representing intrinsic and extrinsic apoptosis initiation
Paper: Of Mice and Men: Opportunities to Use Genetically Engineered Mouse Models of Synovial Sarcoma for Preclinical Cancer Therapeutic Evaluation. Kevin B. Jones, et al. Cancer Control. ;18(3):196-203. PMC5007117, F2
Text mining of the figure suggests these Homo sapiens genes: APAF1, BAX, MCL1

Caption: Schematic representing intrinsic and extrinsic apoptosis initiation. When activated, p53 activates Bax and Bak, then Suma and Nova, leading to Apaf1 cleavage of pro-caspase 9 into active caspase 9. Bcl-2, along with BclXL and MCL1, can downregulate the activation of cytochrome C, halting proapoptotic signals from the intrinsic pathway. Tumor necrosis factor (TNF)-related apoptosis-inducing ligand (TRAIL) and potentially other activation methods of extrinsic apoptosis remain active in synovial sarcoma.
